Organism: Bacillales
Source: RegPrecise 3
Regulator type: Transcription factor
Regulation mode: repressor
Genomes: Bacillus subtilis subsp. subtilis str. 168 (3 genes); Bacillus pumilus SAFR-032 (2 genes); Bacillus amyloliquefaciens FZB42 (2 genes)
Most common sites: AATTATACCGTTACAATT, AATTGTAACGGTATAATT, AATTGTGCCGGTATAATT, AATTATACCGGCACAATT, AATTATACCGGTACAATT, AATTGTACCGGTATAATT

Regulated gene orthologs, most conserved first:
- bglA (Aryl-phospho-beta-glucosidase (EC 3.2.1.86)): 3 of 3 genomes (BSU40110, BPUM_3662, RBAM_019360)
- bglR (Transcriptional regulator of beta-glucosidase, GntR family): 3 of 3 genomes (BSU40130, BPUM_3663, RBAM_019370)
- yyzE (PTS system, aryl-phospho-beta-glucoside-specific IIA component (EC 2.7.1.69)): 1 of 3 genomes (BSU40120)

Regulog: BglR - Bacillales
Biological process: Beta-glucosides utilization
Effector: Beta-glucoside-6-phosphate
Regulator family: GntR/Others
